Curated chemical-gene interactions, Comparative Toxicogenomics Database
Organism: Caenorhabditis elegans

Interactions in context:
- 3-Hydroxybutyric Acid promotes the reaction [the compound inhibits the reaction [DJR-1.1 protein affects the susceptibility to Rotenone]] (PMID 16239214)
- the compound inhibits the reaction [DJR-1.1 protein affects the susceptibility to Rotenone] (PMID 16239214)
- 3-Hydroxybutyric Acid promotes the reaction [the compound inhibits the reaction [PDR-1 protein affects the susceptibility to Rotenone]] (PMID 16239214)
- the compound inhibits the reaction [PDR-1 protein affects the susceptibility to Rotenone] (PMID 16239214)

Compound: ursodoxicoltaurine (MeSH C031655)
